MNXR166896: reaction in the MetaNetX namespace

Reaction: H(+) (MNXM1) + N-hexacosanoylsphinganine (MNXM63798) + O2 (MNXM735438) + NADPH (MNXM738702) = NADP(+) (MNXM5) + N-(2-hydroxyhexacosanoyl)-sphinganine (MNXM63156) + H2O (WATER)
Mass and charge balanced.
Compounds:
- H(+) (MNXM1; mnx:PROTON), H, charge 1, SMILES [H+]
- N-hexacosanoylsphinganine (MNXM63798; chebi:52962), C44H89NO3, charge 0, SMILES CCCCCCCCCCCCCCCCCCCCCCCCCC(=O)N[C@@H](CO)[C@H](O)CCCCCCCCCCCCCCC
- O2 (MNXM735438; chebi:15379), O2, charge 0, SMILES O=O
- NADPH (MNXM738702; chebi:57783), C21H26N7O17P3, charge -4, SMILES NC(=O)C1=CN([C@@H]2O[C@H](COP(=O)([O-])OP(=O)([O-])OC[C@H]3O[C@@H](N4C=NC5=C4N=CN=C5N)[C@H](OP(=O)([O-])[O-])[C@@H]3O)[C@@H](O)[C@H]2O)C=CC1
- NADP(+) (MNXM5; chebi:58349), C21H25N7O17P3, charge -3, SMILES NC(=O)C1=CC=C[N+]([C@@H]2O[C@H](COP(=O)([O-])OP(=O)([O-])OC[C@H]3O[C@@H](N4C=NC5=C4N=CN=C5N)[C@H](OP(=O)([O-])[O-])[C@@H]3O)[C@@H](O)[C@H]2O)=C1
- N-(2-hydroxyhexacosanoyl)-sphinganine (MNXM63156; chebi:52372), C44H89NO4, charge 0, SMILES CCCCCCCCCCCCCCCCCCCCCCCCC(O)C(=O)N[C@@H](CO)[C@H](O)CCCCCCCCCCCCCCC
- H2O (WATER; mnx:WATER), H2O, charge 0, SMILES [H]O[H]

The same reaction in each source database:
- Rhea 33603: N-hexacosanoylsphinganine + NADPH + O2 + H(+) = N-(2-hydroxyhexacosanoyl)-sphinganine + NADP(+) + H2O
